MNXR120102: molybdenum cofactor guanylyltransferase

Reaction: bis(guanylyl molybdopterin) cofactor (MNXM1100857) + 2 diphosphate (MNXM11) = bis(molybdenum cofactor) (MNXM1101269) + 2 GTP (MNXM1103553) + 2 H(+) (MNXM1)
Mass and charge balanced.
EC numbers: 2.7.7.77 (molybdenum cofactor guanylyltransferase)

The same reaction in each source database:
- MetaCyc RXN-16456: bis(molybdenum cofactor) + 2 GTP + 2 H+ => bis(guanylyl molybdopterin) cofactor + 2 diphosphate
- ModelSEED rxn44539: 2 GTP + bis(molybdenum cofactor) = 2 PPi + Mo(Dtpp-mGDP)2
